Enzyme: PR:Q9LDI3
Species: Arabidopsis thaliana
Database: iPTMnet
Note: the organism is that of the substrates

Substrates (phosphorylation sites) (1):
- CBL2 (calcineurin B-like protein 2): S216 (PRO); PMID 21685179
